Pathway figure: Summary of metabolomic findings in Hnf1a-null mice
Paper: Metabolomics Identifies Novel Hnf1α-Dependent Physiological Pathways in Vivo. Jessica A. Bonzo, et al. Mol Endocrinol. 2010 Dec;24(12):2343-2355. PMC2999475, Figure 8
Text mining of the figure suggests these Homo sapiens genes: PAH, HNF1A, SLC6A15

Caption: Summary of metabolomic findings in Hnf1a-null mice. Identification of biomarkers in the urine of Hnf1a-null mice enabled discovery of several altered biochemical and physiological pathways. Hyperactive adrenal glands produce excess progesterone leading to increase in aldosterone. Several amino acid pathways are altered in Hnf1a-null mice, principally those of phenylalanine and tryptophan. Reduced phenylalanine hydroxylase (Pah) enzyme inhibits conversion of phenylalanine to tyrosine, thereby causing a build-up of phenylalanine and its bacterial metabolites. Reduction in mRNA transcripts of enzymes key in the kynurenine pathway of tryptophan metabolism may lead to the observed decrease in urinary xanthurenic acid. Additionally, this blockage in the kynurenine pathway may result in increased clearance of tryptophan through the secondary indole pathway. The renal apical transporters B0AT2 (Slc6a15) and IMINO (Slc6a20) are decreased in Hnf1a-null mice, thereby contributing to urinary loss of proline and glycine betaine. All of these markers are excreted in the urine, an easily obtainable biofluid in which to find clinically useful biomarkers for diagnosis of disease.
